3-one-9-hydroxy-23,24-bisnorchol-4-en-22-oate (cpd24023) in ModelSEED biochemistry

formula C22H31O4, charge -1, mass 360.0; SMILES C[C@H](C(=O)[O-])[C@H]1CC[C@H]2[C@@H]3CC=C4CC(=O)CC[C@]4(C)[C@@]3(O)CC[C@]12C; InChIKey WNSDFQCKVFEAMJ-MPITXTFFSA-M

Synonyms: 3-oxo-9-hydroxy-23,24-bisnorchol-4-en-22-oate; 3-oxo-9-hydroxy-23,24-bisnorchol-4-en-22-oic acid; 9-hydroxy-4-BNC; 9alpha-hydroxy-3-oxochol-4-en-22-oate

MetaCyc CPD-13744; ChEBI 85550

Formed in:
- NADH + O2 + H+ + 3-one-23,24-bisnorchol-4-en-22-oate => H2O + NAD + 3-one-9-hydroxy-23,24-bisnorchol-4-en-22-oate (rxn23143, EC 1.14.13.-)
- O2 + 2 H+ + 3-one-23,24-bisnorchol-4-en-22-oate + 2 Reduced-ferredoxins <=> H2O + 3-one-9-hydroxy-23,24-bisnorchol-4-en-22-oate + 2 Oxidized-ferredoxins (rxn46761)